Organism: Rickettsia peacockii (strain Rustic)

Sub-pathway: succinate from succinyl-CoA (ligase route)
Step 1 of 1: Succinate--CoA ligase [ADP-forming] subunit beta, gene sucC (RPR_00655), UniProt C4K0K1, EC 6.2.1.5
  succinyl-CoA + ADP + phosphate => succinate + ATP + CoA [RHEA:17661]
  succinyl-CoA + GDP + phosphate => GTP + succinate + CoA [RHEA:22120]
  Cofactors: Mg(2+)
  Evidence for the pathway: by sequence model

Pathway: tricarboxylic acid cycle (carbohydrate metabolism) in Rickettsia peacockii (strain Rustic).
